MNXR207112: reaction in the MetaNetX namespace

Reaction: (R)-3-Hydroxydecanoyl-ACP (MNXM1563632) = (2E)-Decenoyl-ACP (MNXM1563646) + H2O (WATER)
Not balanced or not checked.
Compounds:
- (R)-3-Hydroxydecanoyl-ACP (MNXM1563632; vmhM:HC01322), C10H19O2S*, charge 0, SMILES [*]SC(=O)C[C@H](O)CCCCCCC
- (2E)-Decenoyl-ACP (MNXM1563646; vmhM:HC01597), C10H17OS*, charge 0, SMILES [*]SC(=O)/C=C/CCCCCCC
- H2O (WATER; mnx:WATER), H2O, charge 0, SMILES [H]O[H]

The same reaction in each source database:
- VMH r0693: (R)-3-Hydroxydecanoyl-ACP => Water + (2E)-Decenoyl-ACP
